Ortholog: plasminogen activator inhibitor 1
KEGG ortholog K03982
Symbol: SERPINE1, PAI1

Pathways:
- HIF-1 signaling pathway (map04066)
- p53 signaling pathway (map04115)
- Cellular senescence (map04218)
- Apelin signaling pathway (map04371)
- Hippo signaling pathway (map04390)
- Complement and coagulation cascades (map04610)
- AGE-RAGE signaling pathway in diabetic complications (map04933)
- Chagas disease (map05142)

Diseases:
- Plasminogen activator inhibitor type 1 deficiency (H01106)
- Avascular necrosis of femoral head (H01529)

Functional classification:
- KEGG Orthology (KO) > Brite Hierarchies > Protein families: metabolism > Peptidases and inhibitors
- KEGG Orthology (KO) > Brite Hierarchies > Protein families: signaling and cellular processes > Exosome
- KEGG Orthology (KO) > Brite Hierarchies > Protein families: signaling and cellular processes > Glycosaminoglycan binding proteins
- Peptidases and inhibitors > Peptidase inhibitors > Family I4: serpin family
- Exosome > Exosomal proteins > Exosomal proteins of other body fluids (saliva and urine)
- Glycosaminoglycan binding proteins > Heparan sulfate / Heparin > Coagulation and fibrinolysis

Genes in model organisms:
- Homo sapiens (human): SERPINE1
- Mus musculus (house mouse): Serpine1
- Rattus norvegicus (rat): Serpine1
- Danio rerio (zebrafish): serpine1

Cross-references:
- GO: 0004867

References:
- Vial D and McKeown-Longo PJ. PAI1 stimulates assembly of the fibronectin matrix in osteosarcoma cells through crosstalk between the alphavbeta5 and alpha5beta1 integrins. J Cell Sci 121:1661-70 (2008) doi:10.1242/jcs.020149
- Pannekoek H et al. Endothelial plasminogen activator inhibitor (PAI): a new member of the Serpin gene family. EMBO J 5:2539-44 (1986) PMID:2430793
